One subsystem of OptFlux repository model iBT721, a genome-scale metabolic model of Lactiplantibacillus plantarum WCFS1: 2 reactions and 1 gene.

1. isoleucine transaminase, EC 2.6.1.42
   2 Oxoglutarate + L Isoleucine <-> S 3 Methyl 2 oxopentanoate + L Glutamate  (cytosol)
   Genes: lp_2390

2. valine transaminase, EC 2.6.1.42
   2 Oxoglutarate + L Valine <-> 3 Methyl 2 oxobutanoate + L Glutamate  (cytosol)
   Genes: lp_2390

Subsystem: Valine  leucine  and isoleucine metabolism